# naphthalene 1,2-dioxygenase ferredoxin reductase component
KEGG ortholog K14581
Symbol: nahAa, nagAa, ndoR, nbzAa, dntAa
EC: 1.18.1.7

## Reactions catalysed
Naphthalene + Oxygen + NADH + H+ <=> cis-1,2-Dihydronaphthalene-1,2-diol + NAD+ (R02968)
Fluorene + Oxygen + NADH + H+ <=> Fluoren-9-ol + NAD+ + H2O (R05422)
Fluorene + Oxygen + NADH + H+ <=> (+)-(3S,4R)-cis-3,4-Dihydroxy-3,4-dihydrofluorene + NAD+ (R05423)
Ethylbenzene <=> Styrene + 2 H+ (R05424)
Ethylbenzene + Oxygen + NADH + H+ <=> (S)-1-Phenylethanol + NAD+ + H2O (R05425)
(S)-1-Phenylethanol + Oxygen + NADH + H+ <=> Acetophenone + NAD+ + 2 H2O (R05426)
2 Acetophenone + Oxygen <=> 2 2-Hydroxyacetophenone (R05427)
1-Methylnaphthalene + Oxygen + NADH + H+ <=> cis-1,2-Dihydroxy-1,2-dihydro-8-methylnaphthalene + NAD+ (R06909)
(2-Naphthyl)methanol + Oxygen + NADH + H+ <=> cis-1,2-Dihydroxy-1,2-dihydro-7-hydroxymethylnaphthalene + NAD+ (R06930)
2-Methylnaphthalene + Oxygen + NADH + H+ <=> cis-1,2-Dihydroxy-1,2-dihydro-7-methylnaphthalene + NAD+ (R06937)
Anthracene + Oxygen + NADH + H+ <=> Anthracene-cis-1,2-dihydrodiol + NAD+ (R07704)
Nitrobenzene + Oxygen + NADH + H+ <=> Catechol + Nitrite + NAD+ (R07706)
Salicylate + NADH + Oxygen + H+ <=> 2,5-Dihydroxybenzoate + NAD+ + H2O (R07709)
Salicylate + NADPH + Oxygen + H+ <=> 2,5-Dihydroxybenzoate + NADP+ + H2O (R07710)
Benzo[a]pyrene + Oxygen + NADH + H+ <=> Benzo[a]pyrene-cis-9,10-dihydrodiol + NAD+ (R09159)
2,4-Dinitrotoluene + NADH + Oxygen + H+ <=> 4-Methyl-5-nitrocatechol + NAD+ + Nitrite (R09233)

## Pathways
Polycyclic aromatic hydrocarbon degradation (map00624)
Naphthalene degradation (map00626)
Aminobenzoate degradation (map00627)
Nitrotoluene degradation (map00633)
Ethylbenzene degradation (map00642)
Metabolic pathways (map01100)
Microbial metabolism in diverse environments (map01120)
Degradation of aromatic compounds (map01220)

## Modules
Naphthalene degradation, naphthalene => salicylate (M00534)
Salicylate degradation, salicylate => gentisate (M00638)

## Functional classification
Enzymes > 1. Oxidoreductases > 1.18  Acting on iron-sulfur proteins as donors > 1.18.1  With NAD+ or NADP+ as acceptor > 1.18.1.7  ferredoxin---NAD(P)+ reductase (naphthalene dioxygenase ferredoxin-specific)
Dioxygenases [br01602.html] > Dioxygenases in aromatic ring cleavage

## References
Simon MJ et al. Sequences of genes encoding naphthalene dioxygenase in Pseudomonas putida strains G7 and NCIB 9816-4. Gene 127:31-7 (1993) PMID:8486285
Dennis JJ and Zylstra GJ. Complete sequence and genetic organization of pDTG1, the 83 kilobase naphthalene degradation plasmid from Pseudomonas putida strain NCIB 9816-4. J Mol Biol 341:753-68 (2004) doi:10.1016/j.jmb.2004.06.034
